Organism: Homo sapiens

Ligands in cell-cell communication lists:
SEMA7A (Semaphorin-7A): listed by CellChatDB v2, CellPhoneDB v5, ICELLNET v2; SEMA7 signalling; cell-cell contact; Signaling by Semaphorin; ligand-receptor; Cell adhesion; PMID 22325954, 17671519
COL10A1 (Collagen alpha-1(X) chain): listed by CellPhoneDB v5, ICELLNET v2; Adhesion by Collagen/Integrin; ligand-receptor; ECM interaction: COL; PMID 15147720, 26857815, 16988024, 21421911
COL11A1 (Collagen alpha-1(XI) chain): listed by CellPhoneDB v5, ICELLNET v2; Adhesion by Collagen/Integrin; adhesion-adhesion; ECM interaction: COL; PMID 15147720, 26857815, 16988024, 21421911
COL11A2 (Collagen alpha-2(XI) chain): listed by CellPhoneDB v5, ICELLNET v2; Adhesion by Collagen/Integrin; adhesion-adhesion; ECM interaction: COL; PMID 15147720, 26857815, 16988024, 21421911
COL12A1 (Collagen alpha-1(XII) chain): listed by CellPhoneDB v5, ICELLNET v2; Adhesion by Collagen/Integrin; adhesion-adhesion; ECM interaction: COL; PMID 15147720, 26857815, 16988024, 21421911
COL13A1 (Collagen alpha-1(XIII) chain): listed by CellPhoneDB v5, ICELLNET v2; Adhesion by Collagen/Integrin; adhesion-adhesion; ECM interaction: COL; PMID 15147720, 26857815, 16988024, 21421911
COL14A1 (Collagen alpha-1(XIV) chain): listed by CellPhoneDB v5, ICELLNET v2; Adhesion by Collagen/Integrin; adhesion-adhesion; ECM interaction: COL; PMID 15147720, 26857815, 16988024, 21421911
COL15A1 (Collagen alpha-1(XV) chain): listed by CellPhoneDB v5, ICELLNET v2; Adhesion by Collagen/Integrin; adhesion-adhesion; ECM interaction: COL; PMID 15147720, 26857815, 16988024, 21421911
COL16A1 (Collagen alpha-1(XVI) chain): listed by CellPhoneDB v5, ICELLNET v2; Adhesion by Collagen/Integrin; adhesion-adhesion; ECM interaction: COL; PMID 15147720, 26857815, 16988024, 21421911
COL17A1 (Collagen alpha-1(XVII) chain): listed by CellPhoneDB v5, ICELLNET v2; Adhesion by Collagen/Integrin; adhesion-adhesion; ECM interaction: COL; PMID 15147720, 26857815, 16988024, 21421911
COL18A1 (Collagen alpha-1(XVIII) chain): listed by CellPhoneDB v5, ICELLNET v2; Adhesion by Collagen/Integrin; adhesion-adhesion; ECM interaction: COL; PMID 15147720, 26857815, 16988024, 21421911
COL19A1 (Collagen alpha-1(XIX) chain): listed by CellPhoneDB v5, ICELLNET v2; Adhesion by Collagen/Integrin; adhesion-adhesion; ECM interaction: COL; PMID 15147720, 26857815, 16988024, 21421911
COL1A1 (Collagen alpha-1(I) chain): listed by CellPhoneDB v5, ICELLNET v2; Adhesion by Collagen/Integrin; adhesion-adhesion; ECM interaction: COL; PMID 15147720, 26857815, 16988024, 21421911
COL1A2 (Collagen alpha-2(I) chain): listed by CellPhoneDB v5, ICELLNET v2; Adhesion by Collagen/Integrin; adhesion-adhesion; ECM interaction: COL; PMID 15147720, 26857815, 16988024, 21421911
COL20A1 (Collagen alpha-1(XX) chain): listed by CellPhoneDB v5, ICELLNET v2; Adhesion by Collagen/Integrin; adhesion-adhesion; ECM interaction: COL; PMID 15147720, 26857815, 16988024, 21421911
COL21A1 (Collagen alpha-1(XXI) chain): listed by CellPhoneDB v5, ICELLNET v2; Adhesion by Collagen/Integrin; adhesion-adhesion; ECM interaction: COL; PMID 15147720, 26857815, 16988024, 21421911
COL22A1 (Collagen alpha-1(XXII) chain): listed by CellPhoneDB v5, ICELLNET v2; Adhesion by Collagen/Integrin; adhesion-adhesion; ECM interaction: COL; PMID 15147720, 26857815, 16988024, 21421911
COL24A1 (Collagen alpha-1(XXIV) chain): listed by CellPhoneDB v5, ICELLNET v2; Adhesion by Collagen/Integrin; adhesion-adhesion; ECM interaction: COL; PMID 15147720, 26857815, 16988024, 21421911
COL26A1 (Collagen alpha-1(XXVI) chain): listed by CellPhoneDB v5, ICELLNET v2; Adhesion by Collagen/Integrin; adhesion-adhesion; ECM interaction: COL; PMID 15147720, 26857815, 16988024, 21421911
COL27A1 (Collagen alpha-1(XXVII) chain): listed by CellPhoneDB v5, ICELLNET v2; Adhesion by Collagen/Integrin; adhesion-adhesion; ECM interaction: COL; PMID 15147720, 26857815, 16988024, 21421911
COL28A1 (Collagen alpha-1(XXVIII) chain): listed by CellPhoneDB v5, ICELLNET v2; Adhesion by Collagen/Integrin; adhesion-adhesion; ECM interaction: COL; PMID 15147720, 26857815, 16988024, 21421911
COL2A1 (Collagen alpha-1(II) chain): listed by CellPhoneDB v5, ICELLNET v2; Adhesion by Collagen/Integrin; adhesion-adhesion; ECM interaction: COL; PMID 15147720, 26857815, 16988024, 21421911
COL3A1 (Collagen alpha-1(III) chain): listed by CellPhoneDB v5, ICELLNET v2; Adhesion by Collagen/Integrin; adhesion-adhesion; ECM interaction: COL; PMID 15147720, 26857815, 16988024, 21421911
COL4A1 (Collagen alpha-1(IV) chain): listed by CellPhoneDB v5, ICELLNET v2; Adhesion by Collagen/Integrin; adhesion-adhesion; ECM interaction: COL; PMID 15147720, 26857815, 16988024, 21421911
COL4A2 (Collagen alpha-2(IV) chain): listed by CellPhoneDB v5, ICELLNET v2; Adhesion by Collagen/Integrin; adhesion-adhesion; ECM interaction: COL; PMID 15147720, 26857815, 16988024, 21421911
COL4A3 (Collagen alpha-3(IV) chain): listed by CellPhoneDB v5, ICELLNET v2; Adhesion by Collagen/Integrin; adhesion-adhesion; ECM interaction: COL; PMID 15147720, 26857815, 16988024, 21421911
COL4A4 (Collagen alpha-4(IV) chain): listed by CellPhoneDB v5, ICELLNET v2; Adhesion by Collagen/Integrin; adhesion-adhesion; ECM interaction: COL; PMID 15147720, 26857815, 16988024, 21421911
COL4A5 (Collagen alpha-5(IV) chain): listed by CellPhoneDB v5, ICELLNET v2; Adhesion by Collagen/Integrin; adhesion-adhesion; ECM interaction: COL; PMID 15147720, 26857815, 16988024, 21421911
COL4A6 (Collagen alpha-6(IV) chain): listed by CellPhoneDB v5, ICELLNET v2; Adhesion by Collagen/Integrin; adhesion-adhesion; ECM interaction: COL; PMID 15147720, 26857815, 16988024, 21421911
COL5A1 (Collagen alpha-1(V) chain): listed by CellPhoneDB v5, ICELLNET v2; Adhesion by Collagen/Integrin; adhesion-adhesion; ECM interaction: COL; PMID 15147720, 26857815, 16988024, 21421911
COL5A2 (Collagen alpha-2(V) chain): listed by CellPhoneDB v5, ICELLNET v2; Adhesion by Collagen/Integrin; adhesion-adhesion; ECM interaction: COL; PMID 15147720, 26857815, 16988024, 21421911
COL5A3 (Collagen alpha-3(V) chain): listed by CellPhoneDB v5, ICELLNET v2; Adhesion by Collagen/Integrin; adhesion-adhesion; ECM interaction: COL; PMID 15147720, 26857815, 16988024, 21421911
COL6A1 (Collagen alpha-1(VI) chain): listed by CellPhoneDB v5, ICELLNET v2; Adhesion by Collagen/Integrin; adhesion-adhesion; ECM interaction: COL; PMID 15147720, 26857815, 16988024, 21421911
COL6A2 (Collagen alpha-2(VI) chain): listed by CellPhoneDB v5, ICELLNET v2; Adhesion by Collagen/Integrin; adhesion-adhesion; ECM interaction: COL; PMID 15147720, 26857815, 16988024, 21421911
COL6A3 (Collagen alpha-3(VI) chain): listed by CellPhoneDB v5, ICELLNET v2; Adhesion by Collagen/Integrin; adhesion-adhesion; ECM interaction: COL; PMID 15147720, 26857815, 16988024, 21421911
COL6A5 (Collagen alpha-5(VI) chain): listed by CellPhoneDB v5, ICELLNET v2; Adhesion by Collagen/Integrin; adhesion-adhesion; ECM interaction: COL; PMID 15147720, 26857815, 16988024, 21421911
COL6A6 (Collagen alpha-6(VI) chain): listed by CellPhoneDB v5, ICELLNET v2; Adhesion by Collagen/Integrin; adhesion-adhesion; ECM interaction: COL; PMID 15147720, 26857815, 16988024, 21421911
COL7A1 (Collagen alpha-1(VII) chain): listed by CellPhoneDB v5, ICELLNET v2; Adhesion by Collagen/Integrin; adhesion-adhesion; ECM interaction: COL; PMID 15147720, 26857815, 16988024, 21421911
COL8A1 (Collagen alpha-1(VIII) chain): listed by CellPhoneDB v5, ICELLNET v2; Adhesion by Collagen/Integrin; adhesion-adhesion; ECM interaction: COL; PMID 15147720, 26857815, 16988024, 21421911
COL8A2 (Collagen alpha-2(VIII) chain): listed by CellPhoneDB v5, ICELLNET v2; Adhesion by Collagen/Integrin; adhesion-adhesion; ECM interaction: COL; PMID 15147720, 26857815, 16988024, 21421911
COL9A1 (Collagen alpha-1(IX) chain): listed by CellPhoneDB v5, ICELLNET v2; Adhesion by Collagen/Integrin; adhesion-adhesion; ECM interaction: COL; PMID 15147720, 26857815, 16988024, 21421911
COL9A2 (Collagen alpha-2(IX) chain): listed by CellPhoneDB v5, ICELLNET v2; Adhesion by Collagen/Integrin; adhesion-adhesion; ECM interaction: COL; PMID 15147720, 26857815, 16988024, 21421911
COL9A3 (Collagen alpha-3(IX) chain): listed by CellPhoneDB v5, ICELLNET v2; Adhesion by Collagen/Integrin; adhesion-adhesion; ECM interaction: COL; PMID 15147720, 26857815, 16988024, 21421911

Receptor: ITGB1+ITGA1